Organism: Saccharomyces cerevisiae S288C
EC: 3.2.1.-
Location: Secreted, cell wall
General function: Involved in hydrolase activity, hydrolyzing O-glycosyl compounds
Specific function: Involved in cell separation

## Metabolites
water

## Gene Ontology
Function: hydrolase activity; hydrolase activity, acting on glycosyl bonds; hydrolase activity, hydrolyzing O-glycosyl compounds; catalytic activity
Process: primary metabolic process; carbohydrate metabolic process; metabolic process

## References
PMID 12455695, PMID 9169869, PMID 14562106, PMID 8458852, PMID 9748433, PMID 17933563

Protein: Probable family 17 glucosidase SCW11 (SCW11, YGL028C, UniProt P53189); also called Soluble cell wall protein 11